Model for the effects of hydrocortisone on phosphodiesterase-5 (PDE5) in fetal pulmonary artery smooth muscle cells (FPASMCs) from lambs with persistent pulmonary hypertension of the newborn (PPHN)
Hydrocortisone normalizes phosphodiesterase-5 activity in pulmonary artery smooth muscle cells from lambs with persistent pulmonary hypertension of the newborn. Marta Perez, et al. Pulm Circ. 2014 Mar;4(1):71-81. PMC4070767, Figure 9

Model for the effects of hydrocortisone on phosphodiesterase-5 (PDE5) in fetal pulmonary artery smooth muscle cells (FPASMCs) from lambs with persistent pulmonary hypertension of the newborn (PPHN). Exposure to hyperoxia leads to increased reactive oxygen species (ROS) production, resulting in increased nuclear factor κ B (NFκB) activity with subsequent induction of PDE5 activity. Hydrocortisone disrupts this pathway by increasing extracellular superoxide dismutase (ecSOD) expression, leading to attenuation of ROS signaling and normalization of PDE5 activity. IκB: NFκB inhibitory protein.

Automatic matches of the figure's words to Homo sapiens gene names (unchecked): NFKB1, RELB, NFKB2, REL, SOD3, RELA
